Organism: Drosophila melanogaster

Receptors in cell-cell communication lists:
dpr2: listed by FlyPhoneDB2; other; high rank; annotation
dpr4: listed by FlyPhoneDB2; other; high rank; annotation
dpr5: listed by FlyPhoneDB2; other; high rank; annotation

Ligand: DIP-theta